MNXR206623: reaction in the MetaNetX namespace

Reaction: NADH (MNXM10) + 3-oxo-(2S,6R,10R)-trimethyl-hendecanoyl-CoA (MNXM1560422) + H(+) (MNXM1) = 3(R)-hydroxy-(2S,6R,10)-trimethyl-hendecanoyl-CoA (MNXM1560423) + NAD(+) (MNXM8)
Mass and charge balanced.
Compounds:
- NADH (MNXM10; chebi:57945), C21H27N7O14P2, charge -2, SMILES NC(=O)C1=CN([C@@H]2O[C@H](COP(=O)([O-])OP(=O)([O-])OC[C@H]3O[C@@H](N4C=NC5=C4N=CN=C5N)[C@H](O)[C@@H]3O)[C@@H](O)[C@H]2O)C=CC1
- 3-oxo-(2S,6R,10R)-trimethyl-hendecanoyl-CoA (MNXM1560422; vmhM:CE5942), C35H56N7O18P3S, charge -4, SMILES CC(C)CCCC(C)CCC(=O)C(C)C(=O)SCCN=C([O-])CCN=C([O-])C(O)C(C)(C)COP(=O)(O)OP(=O)(O)OCC1OC(N2C=NC3=C(N)N=CN=C32)C(O)C1OP(=O)([O-])[O-]
- H(+) (MNXM1; mnx:PROTON), H, charge 1, SMILES [H+]
- 3(R)-hydroxy-(2S,6R,10)-trimethyl-hendecanoyl-CoA (MNXM1560423; vmhM:CE5943), C35H58N7O18P3S, charge -4, SMILES CC(C)CCCC(C)CCC(O)C(C)C(=O)SCCN=C([O-])CCN=C([O-])C(O)C(C)(C)COP(=O)(O)OP(=O)(O)OCC1OC(N2C=NC3=C(N)N=CN=C32)C(O)C1OP(=O)([O-])[O-]
- NAD(+) (MNXM8; chebi:57540), C21H26N7O14P2, charge -1, SMILES NC(=O)C1=CC=C[N+]([C@@H]2O[C@H](COP(=O)([O-])OP(=O)([O-])OC[C@H]3O[C@@H](N4C=NC5=C4N=CN=C5N)[C@H](O)[C@@H]3O)[C@@H](O)[C@H]2O)=C1

The same reaction in each source database:
- VMH RE3093X: Nicotinamide adenine dinucleotide + 3(R)-hydroxy-(2S,6R,10)-trimethyl-hendecanoyl-CoA => h + Nicotinamide adenine dinucleotide - reduced + 3-oxo-(2S,6R,10R)-trimethyl-hendecanoyl-CoA
